EC 1.8.5.1: glutathione dehydrogenase (ascorbate) (BRENDA) (part 3 of 7)
Reaction: 2 glutathione +

Protein in Rattus norvegicus: studied in [Fornai 2001, Fornai 1999, Paolicchi 1996, Maellaro 1997]
Natural substrates and products in Rattus norvegicus: glutathione + dehydroascorbate -> GSSG + ascorbate (regenerates ascorbate after it is oxidized during normal aerobic metabolism) [Fornai 2001, Fornai 1999]
Substrates and products in Rattus norvegicus: GSH + dehydroascorbate -> GSSG + ascorbate [Fornai 2001, Fornai 1999, Paolicchi 1996, Maellaro 1997]; GSH + isodehydroascorbate -> GSSG + isoascorbate [Maellaro 1997]; L-acetylcysteine + dehydroascorbate -> N,N'-diacetyl-L-cystine + ascorbate (4% of the activity with GSH) [Maellaro 1997]; L-Cys + dehydroascorbate -> ? + ascorbate (8% of the activity with GSH) [Maellaro 1997]
KM in Rattus norvegicus: 0.245 mM for dehydroascorbate [Maellaro 1997]; 2.8 mM for GSH [Maellaro 1997]
Specific activity in Rattus norvegicus: 0.7645 µmol/min/mg [Paolicchi 1996]; 1.31 µmol/min/mg [Paolicchi 1996]
Localisation in Rattus norvegicus: basal plasma membrane (of blood vessels) [Fornai 2001]; cytosol (of neurons, perinuclear position) [Fornai 2001]; cytosol (perinuclear position, in neurons) [Fornai 2001]; nuclear membrane [Fornai 2001]; nucleus [Fornai 2001]; nucleus (of neurons) [Fornai 2001]; cytosol [Fornai 1999]; cytosol (liver enzyme shows exclusively cytosolic location) [Paolicchi 1996]
Source tissue in Rattus norvegicus: astrocyte (perivascular) [Fornai 2001]; blood vessel (basal membrane) [Fornai 2001]; brain [Fornai 2001]; cerebellum (myelin sheet) [Fornai 2001]; cerebellum (within the myelin sheets) [Fornai 2001]; corpus striatum (myelin sheet) [Fornai 2001]; endothelial cell (from striatum) [Fornai 2001]; myelin sheath (of striatum and cerebellum) [Fornai 2001]; neostriatum (within the myelin sheets) [Fornai 2001]; neuron [Fornai 2001]; perivascular astrocyte [Fornai 2001]; brain (widespread in the gray matter, not found in the white matter) [Fornai 1999]; central nervous system [Fornai 1999]; cerebellum [Fornai 1999]; hippocampus [Fornai 1999]; olfactory cortex [Fornai 1999]; adrenal gland [Paolicchi 1996]; colon [Paolicchi 1996]; heart [Paolicchi 1996]; ileum [Paolicchi 1996]; jejunum [Paolicchi 1996]; kidney [Paolicchi 1996]; liver [Paolicchi 1996, Maellaro 1997]; lung [Paolicchi 1996]; pancreas [Paolicchi 1996]; skeletal muscle [Paolicchi 1996]; submandibular gland [Paolicchi 1996]; testis [Paolicchi 1996]; thyroid gland [Paolicchi 1996]
Subunits in Rattus norvegicus: x * 31000, SDS-PAGE [Paolicchi 1996, Maellaro 1997]
Molecular weight in Rattus norvegicus: 31000 Da (x * 31000, SDS-PAGE) [Paolicchi 1996, Maellaro 1997]; 48700 Da (gel filtration) [Maellaro 1997]
pH optimum in Rattus norvegicus: 7.5-8 [Maellaro 1997]
Thermal stability in Rattus norvegicus: 50 °C (5 min, 50% loss of activity) [Maellaro 1997]; 75 °C (5 min, 90% loss of activity) [Maellaro 1997]

Protein in Ipomoea batatas: Q6Q8S2 ((L.) Lam. Tainong 57) [Huang 2008]; DHAR (D2CGD4) ((L.) Lam) [Jiang 2008]; cultivar Tainong 57 [Huang 2013]; DHAR (D2CGD4) [Ding 2020]
Reaction and mechanism in Ipomoea batatas: 2 glutathione + dehydroascorbate = glutathione disulfide + ascorbate (the reaction of DHAR proceeds by a bi-uni-uni-uniping-pong enzymatic mechanism. In step 1, the DHA molecule is bound to the catalytic cysteine residue of the reduced form of DHAR (DHAR-S-) and is reduced to ascorbate. This reduction involves nucleophilic attack by the catalytic cysteine residue and the formation of cysteine sulfenic acid (sulfenylated DHAR, DHAR-SOH). In step 2, the reactive sulfenic acid at the catalytic cysteine residue reacts with GSH bound at the G-site and generates the mixed disulfide (DHAR-S-SG). Subsequently, the second GSH molecule binds to the H-site and may be de-protonated to GS-. Then, the GSH bound with the catalytic cysteine residue is removed by the nucleophilic attack of GS- at the H-site. As a result, a catalytic cysteine residue is reduced and one molecule of glutathione disulfide (GSSG) is released (step 3). Unlike most other GSTs, DHARs have an active-site cysteine in place of serine, and rather than stabilizing the thiolate anion of GSH (GS-), this change confers the capacity for reversible disulfide bond formation with GSH as part of the catalytic mechanism) [Ding 2020]
Natural substrates and products in Ipomoea batatas: glutathione + dehydroascorbate -> glutathione disulfide + ascorbate [Huang 2013]; 2 glutathione + dehydroascorbate -> glutathione disulfide + ascorbate [Ding 2020]
Substrates and products in Ipomoea batatas: glutathione + dehydroascorbate -> glutathione disulfide + ascorbate [Huang 2008, Jiang 2008]; while the reduction of dehydroascorbate (DHA) to ascorbate can occur chemically at significant rates, DHAR is able to accelerate the reaction, in both cases reduced glutathione (GSH) is used as the reductant [Ding 2020]
KM in Ipomoea batatas: 0.19 mM for dehydroascorbate (25°C) [Jiang 2008]; 2.38 mM for glutathione (25°C) [Jiang 2008]; 0.19 mM for dehydroascorbate (pH and temperature not specified in the publication, cytosolic isozyme) [Ding 2020]; 2.38 mM for glutathione (pH and temperature not specified in the publication, cytosolic isozyme) [Ding 2020]
kcat in Ipomoea batatas: 100.6 s-1 for glutathione (25°C) [Jiang 2008]; 368.2 s-1 for dehydroascorbate (25°C) [Jiang 2008]; 0.00004 s-1 for dehydroascorbate (pH and temperature not specified in the publication, cytosolic isozyme) [Ding 2020]; 0.0001 s-1 for glutathione (pH and temperature not specified in the publication, cytosolic isozyme) [Ding 2020]
kcat/KM in Ipomoea batatas: 0.000042 mM-1 s-1 for glutathione (pH and temperature not specified in the publication, cytosolic isozyme) [Ding 2020]; 0.0021 mM-1 s-1 for dehydroascorbate (pH and temperature not specified in the publication, cytosolic isozyme) [Ding 2020]
Specific activity in Ipomoea batatas: 0.00568 µmol/min/mg (pH 6.0) [Huang 2008]; 0.02632 µmol/min/mg (pH 7.0) [Huang 2008]; 52 µmol/min/mg [Jiang 2008]
Function in Ipomoea batatas: evolution (DHA reductase (DHAR) belongs to the glutathione S-transferase (GST) superfamily. Unlike most other GSTs, DHARs have an active-site cysteine in place of serine, and rather than stabilizing the thiolate anion of GSH (GS-), this change confers the capacity for reversible disulfide bond formation with GSH as part of the catalytic mechanism) [Ding 2020]; malfunction (site-directed mutagenesis of the catalytic cysteine abolishes DHAR activity) [Ding 2020]; metabolism (the ascorbate-glutathione pathway is recognized to be a key player in H2O2 metabolism, in which reduced glutathione (GSH) regenerates ascorbate by reducing dehydroascorbate (DHA), either chemically or via DHA reductase (DHAR). Importance of DHAR in coupling the ascorbate and glutathione pools with H2O2 metabolism, together with its functions in plant defense, growth, and development. The ascorbate-glutathione (or Foyer-Halliwell-Asada) pathway plays a central role in H2O2 detoxification in plants and operates in the cytosol, chloroplasts, mitochondria and peroxisomes. Although GSH oxidation is potentially mediated by some glutathione-transferases (GSTs) and peroxiredoxins (PRXs), DHAR is identified as being a key player in ensuring GSH oxidation during oxidative stress) [Ding 2020]; physiological function (pivotal function of dehydroascorbate reductase in glutathione homeostasis in plants. DHAR is important in maintaining the ascorbate pool and its redox state. Although some GSTs and peroxiredoxins may contribute to GSH oxidation, analysis of Arabidopsis dhar mutants has identified the key role of DHAR in coupling H2O2 to GSH oxidation. The enzyme has important roles in ascorbate regeneration and in responses to environmental stress. The enzyme is important in coupling the ascorbate and glutathione pools with H2O2 metabolism) [Ding 2020]
Localisation in Ipomoea batatas: cytosol [Ding 2020]; isozymes can occur in chloroplast, mitochondrion, cytosol, and peroxisome. DHA generated in cellular compartments lacking DHAR may be transported to the cytosol for re-reduction through plasma membrane carriers [Ding 2020]
Source tissue in Ipomoea batatas: root (storage root) [Huang 2008]; sprout [Huang 2008]; root [Huang 2013]
Variants in Ipomoea batatas: site-directed mutagenesis of the catalytic cysteine abolishes DHAR activity [Ding 2020]
Subunits in Ipomoea batatas: x * 8643, calculated from sequence [Huang 2008]; monomer (1 * 25000, SDS-PAGE) [Jiang 2008]; the enzyme consists of two domains. The N-terminal domain contains residues responsible for GSH binding (the G-site), which is structurally similar to, and has evolved from, the thioredoxin fold, whilst the C-terminal alpha-helical domain provides the majority of the binding site for the hydrophobic substrate (the H-site) [Ding 2020]
Molecular weight in Ipomoea batatas: 8643 Da (x * 8643, calculated from sequence) [Huang 2008]; 25000 Da (1 * 25000, SDS-PAGE) [Jiang 2008]
pI in Ipomoea batatas: 8.9 (calculated from sequence) [Huang 2008]
pH stability in Ipomoea batatas: 6-11 (stable) [Jiang 2008]
Thermal stability in Ipomoea batatas: 50 °C (half-life: 10.1 min) [Jiang 2008]
Stability in Ipomoea batatas: resistant to digestion by trypsin and chymotrypsin even at a high enzyme/substrate (w/w) ratio of 1:10 [Jiang 2008]; slight decrease in activity with increasing concentration of imidazole to 0.8 M [Jiang 2008]
Cloning in Ipomoea batatas: overproduced in Escherichia coli [Huang 2008]; expression in Escherichia coli [Jiang 2008]
Purification in Ipomoea batatas: recombinant enzyme [Huang 2008, Jiang 2008]
Names used in Ipomoea batatas: dehydroascorbate reductase [Huang 2008, Jiang 2008, Huang 2013, Ding 2020]; DHA reductase [Huang 2008, Huang 2013, Ding 2020]; SPD1 (SPD1 has both DHA reductase and MDA reductase activity) [Huang 2008]; DHAR [Jiang 2008, Huang 2013, Ding 2020]; metallothionein-1 [Huang 2013]; metallothionein-2 [Huang 2013]; MT-I [Huang 2013]; MT-II [Huang 2013]

Protein in Populus trichocarpa: studied in [Lallement 2016, Zhang 2015]; D2WL73, D2WL74, D2WL75 [Ding 2020]
Reaction and mechanism in Populus trichocarpa: 2 glutathione + dehydroascorbate = glutathione disulfide + ascorbate (the reaction of DHAR proceeds by a bi-uni-uni-uniping-pong enzymatic mechanism. In step 1, the DHA molecule is bound to the catalytic cysteine residue of the reduced form of DHAR (DHAR-S-) and is reduced to ascorbate. This reduction involves nucleophilic attack by the catalytic cysteine residue and the formation of cysteine sulfenic acid (sulfenylated DHAR, DHAR-SOH). In step 2, the reactive sulfenic acid at the catalytic cysteine residue reacts with GSH bound at the G-site and generates the mixed disulfide (DHAR-S-SG). Subsequently, the second GSH molecule binds to the H-site and may be de-protonated to GS-. Then, the GSH bound with the catalytic cysteine residue is removed by the nucleophilic attack of GS- at the H-site. As a result, a catalytic cysteine residue is reduced and one molecule of glutathione disulfide (GSSG) is released (step 3). Unlike most other GSTs, DHARs have an active-site cysteine in place of serine, and rather than stabilizing the thiolate anion of GSH (GS-), this change confers the capacity for reversible disulfide bond formation with GSH as part of the catalytic mechanism) [Ding 2020]
Natural substrates and products in Populus trichocarpa: glutathione + dehydroascorbate -> glutathione disulfide + ascorbate [Lallement 2016, Zhang 2015]; 2 glutathione + dehydroascorbate -> glutathione disulfide + ascorbate [Ding 2020]
Substrates and products in Populus trichocarpa: while the reduction of dehydroascorbate (DHA) to ascorbate can occur chemically at significant rates, DHAR is able to accelerate the reaction, in both cases reduced glutathione (GSH) is used as the reductant [Ding 2020]
KM in Populus trichocarpa: 0.09 mM for dehydroascorbate (pH and temperature not specified in the publication, cytosolic isozyme DHAR2) [Ding 2020]; 0.16 mM for dehydroascorbate (pH and temperature not specified in the publication, chloroplastic isozyme DHAR3B) [Ding 2020]; 0.18 mM for dehydroascorbate (pH and temperature not specified in the publication, cytosolic isozyme DHAR3A) [Ding 2020]; 0.23 mM for dehydroascorbate (pH and temperature not specified in the publication, chloroplastic isozyme DHAR1) [Ding 2020]
kcat in Populus trichocarpa: 0.00041 s-1 for dehydroascorbate (pH and temperature not specified in the publication, cytosolic isozyme DHAR3A) [Ding 2020]; 0.00046 s-1 for dehydroascorbate (pH and temperature not specified in the publication, chloroplastic isozyme DHAR1) [Ding 2020]; 0.00046 s-1 for dehydroascorbate (pH and temperature not specified in the publication, chloroplastic isozyme DHAR3B) [Ding 2020]; 0.00047 s-1 for dehydroascorbate (pH and temperature not specified in the publication, cytosolic isozyme DHAR2) [Ding 2020]
kcat/KM in Populus trichocarpa: 0.002 mM-1 s-1 for dehydroascorbate (pH and temperature not specified in the publication, chloroplastic isozyme DHAR1) [Ding 2020]; 0.0023 mM-1 s-1 for dehydroascorbate (pH and temperature not specified in the publication, cytosolic isozyme DHAR3A) [Ding 2020]; 0.0029 mM-1 s-1 for dehydroascorbate (pH and temperature not specified in the publication, chloroplastic isozyme DHAR3B) [Ding 2020]; 0.0052 mM-1 s-1 for dehydroascorbate (pH and temperature not specified in the publication, cytosolic isozyme DHAR2) [Ding 2020]
Function in Populus trichocarpa: evolution (DHA reductase (DHAR) belongs to the glutathione S-transferase (GST) superfamily. Unlike most other GSTs, DHARs have an active-site cysteine in place of serine, and rather than stabilizing the thiolate anion of GSH (GS-), this change confers the capacity for reversible disulfide bond formation with GSH as part of the catalytic mechanism) [Ding 2020]; malfunction (site-directed mutagenesis of the catalytic cysteine abolishes DHAR activity) [Ding 2020]; metabolism (the ascorbate glutathione pathway is recognized to be a key player in H2O2 metabolism, in which reduced glutathione (GSH) regenerates ascorbate by reducing dehydroascorbate (DHA), either chemically or via DHA reductase (DHAR). Importance of DHAR in coupling the ascorbate and glutathione pools with H2O2 metabolism, together with its functions in plant defense, growth, and development. The ascorbate-glutathione (or Foyer-Halliwell-Asada) pathway plays a central role in H2O2 detoxification in plants and operates in the cytosol, chloroplasts, mitochondria and peroxisomes. Although GSH oxidation is potentially mediated by some glutathione-transferases (GSTs) and peroxiredoxins (PRXs), DHAR is identified as being a key player in ensuring GSH oxidation during oxidative stress) [Ding 2020]; metabolism (the ascorbate-glutathione pathway is recognized to be a key player in H2O2 metabolism, in which reduced glutathione (GSH) regenerates ascorbate by reducing dehydroascorbate (DHA), either chemically or via DHA reductase (DHAR). Importance of DHAR in coupling the ascorbate and glutathione pools with H2O2 metabolism, together with its functions in plant defense, growth, and development. The ascorbate-glutathione (or Foyer-Halliwell-Asada) pathway plays a central role in H2O2 detoxification in plants and operates in the cytosol, chloroplasts, mitochondria and peroxisomes. Although GSH oxidation is potentially mediated by some glutathione-transferases (GSTs) and peroxiredoxins (PRXs), DHAR is identified as being a key player in ensuring GSH oxidation during oxidative stress) [Ding 2020]; determination and analysis of the NMR solution structure of isozyme PtrDHAR3A. DHARs have a monomeric state that is unlike most GSTs [Ding 2020]; DHARs have a monomeric state that is unlike most GSTs [Ding 2020]; physiological function (pivotal function of dehydroascorbate reductase in glutathione homeostasis in plants. DHAR is important in maintaining the ascorbate pool and its redox state. Although some GSTs and peroxiredoxins may contribute to GSH oxidation, analysis of Arabidopsis dhar mutants has identified the key role of DHAR in coupling H2O2 to GSH oxidation. The enzyme has important roles in ascorbate regeneration and in responses to environmental stress. The enzyme is important in coupling the ascorbate and glutathione pools with H2O2 metabolism) [Ding 2020]
Localisation in Populus trichocarpa: cytosol [Lallement 2016, Ding 2020]; nucleus [Lallement 2016]; plastid [Lallement 2016]; chloroplast [Zhang 2015]; cytoplasm [Zhang 2015]; isozymes can occur in chloroplast, mitochondrion, cytosol, and peroxisome. DHA generated in cellular compartments lacking DHAR may be transported to the cytosol for re-reduction through plasma membrane carriers [Ding 2020]
Source tissue in Populus trichocarpa: flower [Lallement 2016]; leaf [Lallement 2016, Zhang 2015]; root [Zhang 2015]; stem [Zhang 2015]
Variants in Populus trichocarpa: site-directed mutagenesis of the catalytic cysteine abolishes DHAR activity [Ding 2020]
Subunits in Populus trichocarpa: monomer (DHARs have a monomeric state that is unlike most GSTs. The enzyme consists of two domains. The N-terminal domain contains residues responsible for GSH binding (the G-site), which is structurally similar to, and has evolved from, the thioredoxin fold, whilst the C-terminal alpha-helical domain provides the majority of the binding site for the hydrophobic substrate (the H-site)) [Ding 2020]
pH optimum in Populus trichocarpa: 8 [Zhang 2015]
pH range in Populus trichocarpa: 5.5-10 (the enzyme almost completely loses its activity below pH 5.5 or above pH 10.0) [Zhang 2015]
Temperature range in Populus trichocarpa: 25-50 °C (the enzyme retains more than 45% of its maximum enzymatic activity between 25 and 50°C) [Zhang 2015]
Cloning in Populus trichocarpa: expressed in Escherichia coli BL21(DE3) cells [Zhang 2015]
Purification in Populus trichocarpa: Ni Sepharose column chromatography [Zhang 2015]
Names used in Populus trichocarpa: dehydroascorbate reductase [Lallement 2016, Zhang 2015, Ding 2020]; DHAR2 (isoform) [Lallement 2016, Zhang 2015]; DHAR3a (isoform) [Lallement 2016]; DHAR1 (isoform) [Zhang 2015]; DHA reductase [Ding 2020]; DHAR [Ding 2020]; PtrDHAR1 [Ding 2020]; PtrDHAR2 [Ding 2020]; PtrDHAR3A [Ding 2020]; PtrDHAR3B [Ding 2020]

Protein in Zea mays: studied in [Zhang 2015]; DHAR4 (C0P9V2) (the Zea mays genome contains four DHAR isozymes) [Ding 2020]; DHAR4 (C0P9V2) [Dell'Aglio 2020]
Reaction and mechanism in Zea mays: 2 glutathione + dehydroascorbate = glutathione disulfide + ascorbate (the reaction of DHAR proceeds by a bi-uni-uni-uniping-pong enzymatic mechanism. In step 1, the DHA molecule is bound to the catalytic cysteine residue of the reduced form of DHAR (DHAR-S-) and is reduced to ascorbate. This reduction involves nucleophilic attack by the catalytic cysteine residue and the formation of cysteine sulfenic acid (sulfenylated DHAR, DHAR-SOH). In step 2, the reactive sulfenic acid at the catalytic cysteine residue reacts with GSH bound at the G-site and generates the mixed disulfide (DHAR-S-SG). Subsequently, the second GSH molecule binds to the H-site and may be de-protonated to GS-. Then, the GSH bound with the catalytic cysteine residue is removed by the nucleophilic attack of GS- at the H-site. As a result, a catalytic cysteine residue is reduced and one molecule of glutathione disulfide (GSSG) is released (step 3). Unlike most other GSTs, DHARs have an active-site cysteine in place of serine, and rather than stabilizing the thiolate anion of GSH (GS-), this change confers the capacity for reversible disulfide bond formation with GSH as part of the catalytic mechanism) [Ding 2020]
Natural substrates and products in Zea mays: glutathione + dehydroascorbate -> glutathione disulfide + ascorbate [Zhang 2015]; 2 glutathione + dehydroascorbate -> glutathione disulfide + ascorbate [Ding 2020, Dell'Aglio 2020]
Substrates and products in Zea mays: while the reduction of dehydroascorbate (DHA) to ascorbate can occur chemically at significant rates, DHAR is able to accelerate the reaction, in both cases reduced glutathione (GSH) is used as the reductant [Ding 2020]; 2 glutathione + dehydroascorbate -> glutathione disulfide + ascorbate [Dell'Aglio 2020]; the activity of DHARs is coupled to oxidation of glutathione, which is also required for spontaneous, nonenzymatic reduction of DHA to ascorbate; products: (not stated) [Dell'Aglio 2020]
KM in Zea mays: 0.068 mM for dehydroascorbate (isoform DHAR1, at pH 6.5 and 25°C) [Zhang 2015]; 0.068 mM for dehydroascorbate (isoform DHAR2, at pH 6.5 and 25°C) [Zhang 2015]; 0.119 mM for dehydroascorbate (isoform DHAR4, at pH 6.5 and 25°C) [Zhang 2015]; 0.15 mM for dehydroascorbate (isoform DHAR3, at pH 6.5 and 25°C) [Zhang 2015]; 0.74 mM for glutathione (isoform DHAR1, at pH 6.5 and 25°C) [Zhang 2015]; 1.079 mM for glutathione (isoform DHAR3, at pH 6.5 and 25°C) [Zhang 2015]; 2.507 mM for glutathione (isoform DHAR2, at pH 6.5 and 25°C) [Zhang 2015]; 2.883 mM for glutathione (isoform DHAR4, at pH 6.5 and 25°C) [Zhang 2015]
Specific activity in Zea mays: 3.22 µmol/min/mg (isoform DHAR4, at pH 6.5 and 25°C) [Zhang 2015]; 13.47 µmol/min/mg (isoform DHAR2, at pH 6.5 and 25°C) [Zhang 2015]; 18.45 µmol/min/mg (isoform DHAR1, at pH 6.5 and 25°C) [Zhang 2015]; 19.12 µmol/min/mg (isoform DHAR3, at pH 6.5 and 25°C) [Zhang 2015]
Function in Zea mays: evolution (DHA reductase (DHAR) belongs to the glutathione S-transferase (GST) superfamily. Unlike most other GSTs, DHARs have an active-site cysteine in place of serine, and rather than stabilizing the thiolate anion of GSH (GS-), this change confers the capacity for reversible disulfide bond formation with GSH as part of the catalytic mechanism) [Ding 2020]; malfunction (site-directed mutagenesis of the catalytic cysteine abolishes DHAR activity) [Ding 2020]; metabolism (the ascorbate-glutathione pathway is recognized to be a key player in H2O2 metabolism, in which reduced glutathione (GSH) regenerates ascorbate by reducing dehydroascorbate (DHA), either chemically or via DHA reductase (DHAR). Importance of DHAR in coupling the ascorbate and glutathione pools with H2O2 metabolism, together with its functions in plant defense, growth, and development. The ascorbate-glutathione (or Foyer-Halliwell-Asada) pathway plays a central role in H2O2 detoxification in plants and operates in the cytosol, chloroplasts, mitochondria and peroxisomes. Although GSH oxidation is potentially mediated by some glutathione-transferases (GSTs) and peroxiredoxins (PRXs), DHAR is identified as being a key player in ensuring GSH oxidation during oxidative stress) [Ding 2020]; physiological function (pivotal function of dehydroascorbate reductase in glutathione homeostasis in plants. DHAR is important in maintaining the ascorbate pool and its redox state. Although some GSTs and peroxiredoxins may contribute to GSH oxidation, analysis of Arabidopsis dhar mutants has identified the key role of DHAR in coupling H2O2 to GSH oxidation. The enzyme has important roles in ascorbate regeneration and in responses to environmental stress. The enzyme is important in coupling the ascorbate and glutathione pools with H2O2 metabolism) [Ding 2020]; malfunction DHAR overexpression in maize leads to an increase in ascorbate and glutathione concentration, as well as a shift toward the reduced state for glutathione [Dell'Aglio 2020]
Localisation in Zea mays: chloroplast [Zhang 2015]; cytoplasm [Zhang 2015]; vacuole (isoform DHAR3) [Zhang 2015]; DHA generated in cellular compartments lacking DHAR may be transported to the cytosol for re-reduction through plasma membrane carriers [Ding 2020]; vacuole (the Zea mays genome contains four DHAR isozymes, of which ZmDHAR4 is identified as a vacuolar DHAR) [Ding 2020]
Source tissue in Zea mays: leaf [Zhang 2015, Ding 2020]; root [Zhang 2015]; stem [Zhang 2015]
Variants in Zea mays: site-directed mutagenesis of the catalytic cysteine abolishes DHAR activity [Ding 2020]
Subunits in Zea mays: the enzyme consists of two domains. The N-terminal domain contains residues responsible for GSH binding (the G-site), which is structurally similar to, and has evolved from, the thioredoxin fold, whilst the C-terminal alpha-helical domain provides the majority of the binding site for the hydrophobic substrate (the H-site) [Ding 2020]
pH optimum in Zea mays: 8 [Zhang 2015]
pH range in Zea mays: 5.5-10 (the enzyme almost completely loses its activity below pH 5.5 or above pH 10.0) [Zhang 2015]
Temperature range in Zea mays: 25-50 °C (the enzyme retains more than 45% of its maximum enzymatic activity between 25 and 50°C) [Zhang 2015]
Cloning in Zea mays: expressed in Escherichia coli BL21(DE3) cells [Zhang 2015]; gene DHAR, DHAR overexpression in maize plants [Dell'Aglio 2020]
Purification in Zea mays: Ni Sepharose column chromatography [Zhang 2015]
Names used in Zea mays: dehydroascorbate reductase [Zhang 2015, Ding 2020, Dell'Aglio 2020]; DHAR1 (isoform) [Zhang 2015]; DHAR2 (isoform) [Zhang 2015]; DHAR3 (isoform) [Zhang 2015]; DHAR4 (isoform) [Zhang 2015]; DHA reductase [Ding 2020, Dell'Aglio 2020]; DHAR [Ding 2020, Dell'Aglio 2020]; DHAR4 [Ding 2020]; DHAR1 [Dell'Aglio 2020]

Protein in Oryza sativa Japonica Group: DHAR1 (Q65XA0) [Do 2014, Do 2016, Choudhury 2021, Ding 2020]; DHAR1 (Q65XA0) (cultivar Ilmi) [Kim 2014]
Reaction and mechanism in Oryza sativa Japonica Group: 2 glutathione + dehydroascorbate = glutathione disulfide + ascorbate (the reaction of DHAR proceeds by a bi-uni-uni-uniping-pong enzymatic mechanism. In step 1, the DHA molecule is bound to the catalytic cysteine residue of the reduced form of DHAR (DHAR-S-) and is reduced to ascorbate. This reduction involves nucleophilic attack by the catalytic cysteine residue and the formation of cysteine sulfenic acid (sulfenylated DHAR, DHAR-SOH). In step 2, the reactive sulfenic acid at the catalytic cysteine residue reacts with GSH bound at the G-site and generates the mixed disulfide (DHAR-S-SG). Subsequently, the second GSH molecule binds to the H-site and may be de-protonated to GS-. Then, the GSH bound with the catalytic cysteine residue is removed by the nucleophilic attack of GS- at the H-site. As a result, a catalytic cysteine residue is reduced and one molecule of glutathione disulfide (GSSG) is released (step 3). Unlike most other GSTs, DHARs have an active-site cysteine in place of serine, and rather than stabilizing the thiolate anion of GSH (GS-), this change confers the capacity for reversible disulfide bond formation with GSH as part of the catalytic mechanism) [Ding 2020]
Natural substrates and products in Oryza sativa Japonica Group: glutathione + dehydroascorbate -> glutathione disulfide + ascorbate [Do 2014, Kim 2014, Do 2016]; 2 glutathione + dehydroascorbate -> glutathione disulfide + ascorbate [Choudhury 2021, Ding 2020]
Substrates and products in Oryza sativa Japonica Group: while the reduction of dehydroascorbate (DHA) to ascorbate can occur chemically at significant rates, DHAR is able to accelerate the reaction, in both cases reduced glutathione (GSH) is used as the reductant [Ding 2020]
Metals and ions in Oryza sativa Japonica Group: computational modeling analysis is performed to understand the potential of five plant metabolites including ascorbic acid (AA), reduced glutathione (GSH), serotonin, jasmonic acid (JA), and salicylic acid (SA) in ameliorating metal/metalloid stress in rice, using dehydroascorbate reductase (DHAR) as a model. Six metal/metalloid ions (As3+, As5+, Cd2+, Cu2+, Pb2+, Zn2+) are used in the study, and the relative affinity, binding geometry and electrostatic surfaces of secondary metabolites and ions with the active site of DHAR are predicted. The results reveal that all the metabolites and ions may potentially interact with the active catalytic site of DHAR. The free energies of binding (docking score) of the metabolites are manyfolds higher than those of the ions. On comparison, the docking score of As3+ is found to be 28.29% of that of AA. Further, compared to AA, SA has lower score, and GSH, JA and serotonin show 1.42, 1.30 and 1.18fold higher score than AA. Further analysis reveals that the electrostatic surfaces of the metabolites and ions overlap with one another. Statistical analysis is performed to determine the properties of the ligands which are crucial in facilitating interaction of the ligands [Choudhury 2021]
KM in Oryza sativa Japonica Group: 0.35 mM for dehydroascorbate (pH and temperature not specified in the publication, cytosolic isozyme) [Ding 2020]; 0.84 mM for glutathione (pH and temperature not specified in the publication, cytosolic isozyme) [Ding 2020]
Function in Oryza sativa Japonica Group: physiological function (the increased level of antioxidants generated by the enzyme protects rice from oxidative damage and increases the yield of rice grains) [Do 2014]; physiological function (enzyme-expressing transgenic rice plants enhanced the redox state by reducing both hydroperoxide and malondialdehyde levels under salt and methyl viologen stress conditions, which lead to better plant growth, ion leakage and quantum yield) [Kim 2014]; computational modeling analysis is performed to understand the potential of five plant metabolites including ascorbic acid (AA), reduced glutathione (GSH), serotonin, jasmonic acid (JA), and salicylic acid (SA) in ameliorating metal/metalloid stress in rice, using dehydroascorbate reductase (DHAR) as a model. Six metal/metalloid ions (As3+, As5+, Cd2+, Cu2+, Pb2+, Zn2+) are used in the study, and the relative affinity, binding geometry and electrostatic surfaces of secondary metabolites and ions with the active site of DHAR are predicted. The results reveal that all the metabolites and ions may potentially interact with the active catalytic site of DHAR. The free energies of binding (docking score) of the metabolites are manyfolds higher than those of the ions. On comparison, the docking score of As3+ is found to be 28.29% of that of AA. Further, compared to AA, SA has lower score, and GSH, JA and serotonin show 1.42, 1.30 and 1.18fold higher score than AA. Further analysis reveals that the electrostatic surfaces of the metabolites and ions overlap with one another. Statistical analysis is performed to determine the properties of the ligands which are crucial in facilitating interaction of the ligands. Molecular docking, ligand-receptor interactions analysis, detailed overview [Choudhury 2021]; physiological function (in addition to these secondary metabolites, antioxidant enzymes play a fundamental role in regulating both biotic and abiotic stress responses in plants. One of the important antioxidant enzymes in plants is dehydroascorbate reductase (DHAR), which is crucial in maintaining the cellular levels of ascorbate through the ascorbate-glutathione cycle. DHAR converts dehydroascorbate (DHA) to ascorbate using reducing equivalents from GSH, whereby GSH is converted to oxidized glutathione (GSSG) and ascorbate is recycled. DHAR plays an important role in regulating H2O2-induced OS through the ascorbate-glutathione cycle. Thus, DHAR is a key player in detoxification of ROS to effectively regulate the cellular redox homeostasis) [Choudhury 2021]
Function in Oryza sativa Japonica Group: evolution (DHA reductase (DHAR) belongs to the glutathione S-transferase (GST) superfamily. Unlike most other GSTs, DHARs have an active-site cysteine in place of serine, and rather than stabilizing the thiolate anion of GSH (GS-), this change confers the capacity for reversible disulfide bond formation with GSH as part of the catalytic mechanism) [Ding 2020]; malfunction (site-directed mutagenesis of the catalytic cysteine abolishes DHAR activity) [Ding 2020]; metabolism (the ascorbate-glutathione pathway is recognized to be a key player in H2O2 metabolism, in which reduced glutathione (GSH) regenerates ascorbate by reducing dehydroascorbate (DHA), either chemically or via DHA reductase (DHAR). Importance of DHAR in coupling the ascorbate and glutathione pools with H2O2 metabolism, together with its functions in plant defense, growth, and development. The ascorbate-glutathione (or Foyer-Halliwell-Asada) pathway plays a central role in H2O2 detoxification in plants and operates in the cytosol, chloroplasts, mitochondria and peroxisomes. Although GSH oxidation is potentially mediated by some glutathione-transferases (GSTs) and peroxiredoxins (PRXs), DHAR is identified as being a key player in ensuring GSH oxidation during oxidative stress) [Ding 2020]; three-dimensional structure analysis of isozyme OsDHAR1. DHARs have a monomeric state that is unlike most GSTs [Ding 2020]; physiological function (pivotal function of dehydroascorbate reductase in glutathione homeostasis in plants. DHAR is important in maintaining the ascorbate pool and its redox state. Although some GSTs and peroxiredoxins may contribute to GSH oxidation, analysis of Arabidopsis dhar mutants has identified the key role of DHAR in coupling H2O2 to GSH oxidation. The enzyme has important roles in ascorbate regeneration and in responses to environmental stress. The enzyme is important in coupling the ascorbate and glutathione pools with H2O2 metabolism) [Ding 2020]
Localisation in Oryza sativa Japonica Group: cytosol [Do 2014, Ding 2020]; isozymes can occur in chloroplast, mitochondrion, cytosol, and peroxisome. DHA generated in cellular compartments lacking DHAR may be transported to the cytosol for re-reduction through plasma membrane carriers [Ding 2020]
Source tissue in Oryza sativa Japonica Group: leaf [Kim 2014, Ding 2020]

References:
[Fornai 2001] Fornai, F.; Piaggi, S.; Gesi, M.; Saviozzi, M.; Lenzi, P.; Paparelli, A.; Casini, A.F. Subcellular localization of a glutathione-dependent dehydroascorbate reductase within specific rat brain regions (2001), Neuroscience, 104, 15-31.
[Fornai 1999] Fornai, F.; Saviozzi, M.; Piaggi, S.; Gesi, M.; Corsini, G.U.; Malvaldi, G.; Casini, A.F. Localization of a glutathione-dependent dehydroascorbate reductase within the central nervous system of the rat (1999), Neuroscience, 94, 937-948.
[Paolicchi 1996] Paolicchi, A.; Pezzini, A.; Saviozzi, M.; Piaggi, S.; Andreuccetti, M.; Chieli, E.; Malvaldi, G.; Casini, A.F. Localization of a GSH-dependent dehydroascorbate reductase in rat tissues and subcellular fractions (1996), Arch. Biochem. Biophys., 333, 489-495.
[Maellaro 1997] Maellaro, E.; Del Bello, B.; Sugherini, L.; Comporti, M.; Casini, A.F. Purification and characterization of glutathione-dependent dehydroascorbate reductase from rat liver (1997), Methods Enzymol., 279, 30-35.
[Huang 2008] Huang, G.J.; Lai, H.C.; Chang, Y.S.; Sheu, M.J.; Lu, T.L.; Huang, S.S.; Lin, Y.H. Antimicrobial, dehydroascorbate reductase, and monodehydroascorbate reductase activities of defensin from sweet potato [Ipomoea batatas (L.) Lam. Tainong 57] storage roots (2008), J. Agric. Food Chem., 56, 2989-2995.
[Jiang 2008] Jiang, Y.C.; Huang, C.Y.; Wen, L.; Lin, C.T. Dehydroascorbate reductase cDNA from sweet potato (Ipomoea batatas [L.] Lam): expression, enzyme properties, and kinetic studies (2008), J. Agric. Food Chem., 56, 3623-3627.
[Do 2014] Do, H.; Kim, I.S.; Kim, Y.S.; Shin, S.Y.; Kim, J.J.; Mok, J.E.; Park, S.I.; Wi, A.R.; Park, H.; Kim, H.W.; Yoon, H.S.; Lee, J.H. Crystallization and preliminary X-ray crystallographic studies of dehydroascorbate reductase (DHAR) from Oryza sativa L. japonica (2014), Acta Crystallogr. Sect. F, 70, 781-785 .
[Lallement 2016] Lallement, P.A.; Roret, T.; Tsan, P.; Gualberto, J.M.; Girardet, J.M.; Didierjean, C.; Rouhier, N.; Hecker, A. Insights into ascorbate regeneration in plants investigating the redox and structural properties of dehydroascorbate reductases from Populus trichocarpa (2016), Biochem. J., 473, 717-731 .
[Huang 2013] Huang, G.J.; Deng, J.S.; Chen, H.J.; Huang, S.S.; Shih, C.C.; Lin, Y.H. Dehydroascorbate reductase and monodehydroascorbate reductase activities of two metallothionein-like proteins from sweet potato (Ipomoea batatas [L.] Lam. Tainong 57) storage roots (2013), Bot. Stud., 54, 7-7 .
[Kim 2014] Kim, Y.; Kim, I.; Shin, S.; Park, T.; Park, H.; Kim, Y.; Lee, G.; Kang, H.; Lee, S.; Yoon, H. Overexpression of dehydroascorbate reductase confers enhanced tolerance to salt stress in rice plants (Oryza sativa L. japonica) (2014), J. Agron. Crop Sci., 200, 444-456 .
[Zhang 2015] Zhang, Y.J.; Wang, W.; Yang, H.L.; Li, Y.; Kang, X.Y.; Wang, X.R.; Yang, Z.L. Molecular Properties and functional divergence of the dehydroascorbate reductase gene family in lower and higher plants (2015), PLoS ONE, 10, e0145038 .
[Do 2016] Do, H.; Kim, I.S.; Jeon, B.W.; Lee, C.W.; Park, A.K.; Wi, A.R.; Shin, S.C.; Park, H.; Kim, Y.S.; Yoon, H.S.; Kim, H.W.; Lee, J.H. Structural understanding of the recycling of oxidized ascorbate by dehydroascorbate reductase (OsDHAR) from Oryza sativa L. japonica (2016), Sci. Rep., 6, 19498 .
[Choudhury 2021] Choudhury, S.; Moulick, D.; Mazumder, M. Secondary metabolites protect against metal and metalloid stress in rice an in silico investigation using dehydroascorbate reductase (2021), Acta Physiol. Plant., 43, 3 .
[Ding 2020] Ding, H.; Wang, B.; Han, Y.; Li, S. The pivotal function of dehydroascorbate reductase in glutathione homeostasis in plants (2020), J. Exp. Bot., 71, 3405-3416 .
[Dell'Aglio 2020] Dell'Aglio, L.; Mhamdi, A. What are the roles for dehydroascorbate reductases and glutathione in sustaining ascorbate accumulation? (2020), Plant Physiol., 183, 11-12 .